Regulatory Mechanisms of Prg4 and Gdf5 Expression in Articular Cartilage and Functions in Osteoarthritis
Regulatory Mechanisms of Prg4 and Gdf5 Expression in Articular Cartilage and Functions in Osteoarthritis. Yoshifumi Takahata, et al. Int J Mol Sci. 2022 May;23(9):4672. PMC9105027, F1

Schematic model of the TGF-β and EGFR signaling pathway in articular cartilage. Upon ligand binding, a heteromeric complex of type I (ALK5) and type 2 (TβR-II) receptors phosphorylate Smad2 and Smad3 (Smad2/3) effector proteins. Subsequently, phosphorylated Smad2/3 bind to Smad4 and translocate into the nucleus, where they bind to specific DNA sites to promote Prg4 transcription. TGF-α binds to hetero- or homodimeric receptors of EGFR family members, consequently activating signals such as phospholipase C (PLCγ)/protein kinase C (PKC), MAPK/ERK, phosphatidylinositol-3 kinase (PI3K)/Akt, and JAK/signal transducer and activator of transcription (STAT) to promote Prg4 transcription.

Text mining of the figure suggests these Homo sapiens genes: SMAD2, SMAD3, SMAD4, TGFA, EGFR, HBEGF, PRG4
